Bcs1l (MGI:MGI:1914071)
Organism: Mus musculus
Type: Gene Ontology causal activity model

Annotated activities:
- Bcs1l acts causally upstream of or within mitochondrial respiratory chain complex III assembly (occurs in liver) [PMID 21274865]
Other statements:
- Bcs1l (located in mitochondrion (part of liver; part of hepatocyte)) [PMID 21274865]
- Bcs1l (located in mitochondrion (part of metanephros)) [PMID 21274865]
- Bcs1l (located in mitochondrion) [PMID 18614015]